oryzalexin B (cpd33837) in ModelSEED biochemistry

formula C20H30O2, charge 0, mass 302.456; SMILES C=C[C@@]1(C)C=C2[C@@H](CC1)[C@]1(C)CCC(=O)C(C)(C)[C@H]1C[C@@H]2O; InChIKey PXSLLXAAZWPICX-YMBUTIGBSA-N

MetaCyc CPD-16613

Formed in:
- NAD-P-OR-NOP + oryzalexin D <=> H+ + NADH-P-OR-NOP + oryzalexin B (rxn45783)
Consumed in:
- NAD-P-OR-NOP + oryzalexin B <=> H+ + NADH-P-OR-NOP + oryzalexin C (rxn42680)